Pathway figure: Cellular mechanotransduction in health and diseases: from molecular mechanism to therapeutic targets
Paper: Cellular mechanotransduction in health and diseases: from molecular mechanism to therapeutic targets. Xingpeng Di, et al. Signal Transduct Target Ther. 2023;8:282. PMC10387486, F4
Candidate Homo sapiens genes, from OCR of the figure and alias matching: RHOA, BTBD7, CDH1, PIEZO1, SUN2, SUN1, SMAD5, SMAD1, ILK, SMAD4, SMAD2, SMAD3, TGFB1

Caption: Cellular mechanotransduction of ECM stiffness. The integrins convey mechanical and biochemical signals from ECM into cells and facilitate cell proliferation, differentiation, migration, and invasion. The RhoA/ROCK pathway is activated, enhancing collagen and fibronectin accumulation. Talin/FAK facilitates the assembly of F-actin to promote signal transduction. The actin connects with myosin II and conveys the mechanical cues to the nucleus. YAP/TAZ is translocated into the nucleus to promote the transcription of downstream genes, collagen synthesis, and cell differentiation. ECM extracellular matrix, ER endoplasmic reticulum, ERK extracellular signal-related kinase, FAK focal adhesion kinase, ILK integrin-linked kinase, P phosphate, TGFβ transforming growth factor β
